Organism: Homo sapiens
Assembly: Heterodimer

Components:
F8 processed chain (Coagulation factor VIII, UniProt P00451-PRO_0000002968), 1 copy
F8 processed chain (Coagulation factor VIII, UniProt P00451-PRO_0000002971), 1 copy

Disease: Hemophilia A [MONDO:0010602]: A disorder of blood coagulation characterized by a permanent tendency to hemorrhage. About 50% of patients have severe hemophilia resulting in frequent spontaneous bleeding into joints, muscles and internal organs. Less severe forms are characterized by bleeding after trauma or surgery.
Reactome: R-HSA-158350, R-HSA-5633116, R-HSA-158307
Evidence: biological system reconstruction evidence based on paralogy evidence used in manual assertion (ECO:0005546)
References: PMID 12524220, PMID 23616213, PMID 28397397, PMID 3082357, PMID 14684146

Complex: Coagulation factor VIIIa complex, heavy chain variant 2
Complex Portal accession: CPX-6235
Also called: FVIII complex; FVIIIa complex; Coagulation factor 8 complex

Part of the intrinsic blood coagulation pathway (contact activation pathway). When bound to factor IXa (CPX-4945) forms the intrinsic tenase complex that cleaves Arg-|-Ile bonds of factor X (P00742) by limited proteolysis to form active factor Xa (CPX-6215) in the presence of vitamin K, Ca2+ ions, phospholipids and factor VII (P08709). The coagulation pathway is terminated when fibrinogen is cleaved to fibrin which in turn polymerizes to produce a clot. Its zymogen form is activated by limited proteolysis by thrombin (FIIa, P00734) to form active factor VIIIa. Inhibited by Active Protein C (APC, P04070). Mutations in factor VIII gene lead to hemophilia A.

Properties: Factor VIIIa is activated by limited proteolysis that creates at minimum a light chain with a molecular weight of 80,000 kDa and a heavy chain with a molecular weight of 200,000 kDa (this complex). The heavy chain may be further cleaved to either remove the whole B domain (CPX-929) or leaving some parts of the B domain attached. The light chain is further cleaved between the A1 and A2 domains to fully activate factor VIIIa. The overall structure of factor VIIIa can be described as a triangular heterotrimer of the A domains stacked on two smaller, globular C domains.

Gene Ontology: protein-containing complex (GO:0032991); extracellular space (GO:0005615); blood coagulation, intrinsic pathway (GO:0007597); zymogen activation (GO:0031638); calcium ion binding (GO:0005509); copper ion binding (GO:0005507)